Pyrimidine metabolism
Source: KEGG, through Pathway Commons. Organism: Saccharomyces cerevisiae.
Linked maps: Alanine, aspartate and glutamate metabolism; Arginine and proline metabolism; Pentose phosphate pathway; Valine, leucine and isoleucine degradation
The pairs below are inferred automatically from reactions and complexes. Any citations are for those, not for the pair itself.

Relations between its molecules:
RNR3 catalyses a step that precedes the step catalysed by TRR2.
TRR2 catalyses a step that precedes the step catalysed by RNR3.
Each of dihydrofolic acid, dTMP, (6R)-5,10-methylenetetrahydrofolic acid is consumed under control of CDC21.
Each of Thioredoxin, CDP, UDP, dCDP is consumed under control of RNR3.
Each of L-glutamic acid, L-glutamine is consumed under control of CPA2.
hydrogencarbonate is consumed under control of CPA2 [PMID 4684686, 6249820, 8619816].
dUMP is consumed under control of CDC21 [PMID 2656695, 11278511].
carbamoyl phosphate is consumed under control of CPA2 [PMID 2995985, 4684686, 8619816].
thioredoxin disulfide is consumed under control of RNR3, TRR2.
dihydrofolic acid is used to produce (6R)-5,10-methylenetetrahydrofolic acid, dUMP.
2'-deoxycytidine is used to produce ammonia; 2'-deoxyuridine [PMID 7923172, 15689149].
UTP is used to produce CMP, L-glutamic acid, uridine 5'-monophosphate; UDP [PMID 1851158, 8995405, 9364474, 9488696, 9556635, 10510450 and 10 more]; CTP [PMID 10899599, 16179339, 16820675].
Each of succinic acid, orotic acid is used to produce (S)-dihydroorotic acid, fumaric acid.
orotidine 5'-phosphate is used to produce uridine 5'-monophosphate [PMID 6893554, 8631878, 9042911, 18184586].
N-carbamoyl-L-aspartic acid is used to produce (S)-dihydroorotic acid [PMID 8619816].
Thioredoxin is used to produce dCDP, dUDP, thioredoxin disulfide.
L-glutamic acid is used to produce ATP, L-glutamine, UTP, hydrogencarbonate.
ITP is used to produce CMP, uridine 5'-monophosphate; IDP [PMID 8995405, 9364474, 10510450, 11929769, 12694193, 12888562].
ammonia is used to produce 5-methylcytosine, CTP, cytidine.
dADP is used to produce dATP [PMID 1851158, 9488696, 10799505, 11277919, 12972261, 13211603 and 1 more]; cytidine, uridine.
dATP is used to produce dADP [PMID 1851158, 9488696, 10799505, 11277919, 12972261, 13211603 and 1 more]; CMP, uridine 5'-monophosphate.
dCTP is used to produce CMP, uridine 5'-monophosphate; dCDP [PMID 1851158, 9488696, 10799505, 11277919, 12972261, 13211603 and 1 more].
Each of 2'-deoxyuridine, phosphoric acid is used to produce 2-Deoxy-D-ribose 1-phosphate, uracil.
dGTP is used to produce CMP, uridine 5'-monophosphate; dGDP [PMID 1851158, 9488696, 10799505, 11277919, 12972261, 13211603 and 1 more].
uridine 5'-monophosphate is used to produce ATP, ITP, UTP, dATP, dCTP, dGTP, dTTP, dUTP, orotidine 5'-phosphate, uridine.
uridine is used to produce IDP, UDP, cytidine, dADP, dCDP, dGDP, dTDP, dUDP; uridine 5'-monophosphate [PMID 195585, 11306702, 12199906, 14609716, 15130468].
dTMP is used to produce (6R)-5,10-methylenetetrahydrofolic acid, dUMP; dTDP [PMID 18469].
(S)-dihydroorotic acid is used to produce N-carbamoyl-L-aspartic acid, succinic acid; orotic acid [PMID 165196, 6105839, 9693067, 10889450, 13115431].
CDP is used to produce CMP [PMID 40615, 9556635, 10215863, 10400613, 10948193, 11041856 and 5 more]; dCDP, thioredoxin disulfide.
CMP is used to produce ATP, ITP, UTP, cytidine, dATP, dCTP, dGTP, dTTP, dUTP.
hydrogencarbonate is used to produce L-glutamic acid; carbamoyl phosphate [PMID 4684686, 6249820, 8619816].
cytidine is used to produce IDP, UDP, ammonia, dADP, dCDP, dGDP, dTDP, dUDP; uridine [PMID 7923172, 15689149]; CMP [PMID 195585, 11306702, 12199906, 14609716, 15130468].
Each of uracil, Ribose 5-phosphate is used to produce pseudouridine 5'-phosphate.
dUMP is used to produce dTMP, dihydrofolic acid [PMID 2656695, 11278511]; dUTP.
dUTP is used to produce CMP, uridine 5'-monophosphate; dUMP [PMID 8631816, 8805593]; dUDP [PMID 1851158, 9488696, 10799505, 11277919, 12972261, 13211603 and 1 more].
UDP is used to produce UTP [PMID 1851158, 9488696, 10799505, 11277919, 12972261, 13211603 and 1 more]; uridine 5'-monophosphate [PMID 40615, 9556635, 10400613, 10948193, 11041856, 11041857 and 4 more]; cytidine, dUDP, thioredoxin disulfide, uridine.
carbamoyl phosphate is used to produce ATP, L-glutamine, hydrogencarbonate.
CTP is used to produce ATP [PMID 1851158, 9488696, 10799505, 11277919, 12972261, 13211603 and 1 more]; L-glutamine, UTP, ammonia; CDP [PMID 1851158, 8995405, 9364474, 9488696, 9556635, 10510450 and 12 more].
IDP is used to produce ITP, cytidine, uridine.
thymine is used to produce 5-methylcytosine.
fumaric acid is used to produce orotic acid, succinic acid.
L-glutamine is used to produce CTP, L-glutamic acid, carbamoyl phosphate.
dTDP is used to produce ATP [PMID 18469]; cytidine, uridine; dTMP [PMID 18469, 9556635]; dTTP [PMID 1851158, 9488696, 10799505, 11277919, 12972261, 13211603 and 1 more].
dTTP is used to produce ATP [PMID 1851158, 9488696, 10799505, 11277919, 12972261, 13211603 and 1 more]; CMP, uridine 5'-monophosphate; dTDP [PMID 1851158, 9488696, 9556635, 10799505, 11277919, 12972261 and 2 more].
pseudouridine 5'-phosphate is used to produce Ribose 5-phosphate, uracil.
thioredoxin disulfide is used to produce CDP, Thioredoxin.
(6R)-5,10-methylenetetrahydrofolic acid is used to produce dTMP, dihydrofolic acid.
5-methylcytosine is used to produce ammonia, thymine.
dCDP is used to produce CDP, Thioredoxin, cytidine, uridine; dCTP [PMID 1851158, 9488696, 10799505, 11277919, 12972261, 13211603 and 1 more].
dUDP is used to produce cytidine, uridine; dUTP [PMID 1851158, 9488696, 10799505, 11277919, 12972261, 13211603 and 1 more].
dGDP is used to produce dGTP [PMID 1851158, 9488696, 10799505, 11277919, 12972261, 13211603 and 1 more]; cytidine, uridine.
CPA2 controls production of L-glutamic acid, L-glutamine, hydrogencarbonate; carbamoyl phosphate [PMID 4684686, 6249820, 8619816].
CDC21 controls production of dTMP, dihydrofolic acid [PMID 2656695, 11278511]; (6R)-5,10-methylenetetrahydrofolic acid, dUMP.
RNR3 controls production of CDP, Thioredoxin, dCDP, dUDP, thioredoxin disulfide.
TRR2 controls production of Thioredoxin.
dihydrofolic acid reacts with dTMP.
UTP reacts with L-glutamine, ammonia, cytidine, uridine.
succinic acid reacts with orotic acid.
Thioredoxin reacts with CDP, UDP.
L-glutamic acid reacts with ADP, CTP, carbamoyl phosphate, phosphoric acid.
Each of ITP, dATP, dCTP, dGTP reacts with cytidine, uridine.
ammonia reacts with thymine, uridine.
dADP reacts with CMP, uridine 5'-monophosphate.
Each of 2'-deoxyuridine, carbamoyl phosphate, CTP reacts with phosphoric acid.
carbon dioxide reacts with uridine 5'-monophosphate.
uridine 5'-monophosphate reacts with ADP, IDP, UDP, dCDP, dGDP, dTDP, dUDP.
Each of uridine, cytidine reacts with dTTP, dUTP.
ADP reacts with CMP, carbamoyl phosphate; CTP, dTTP [PMID 1851158, 9488696, 10799505, 11277919, 12972261, 13211603 and 1 more]; dTDP [PMID 18469].
(S)-dihydroorotic acid reacts with fumaric acid.
CMP reacts with IDP, UDP, dCDP, dGDP, dTDP, dUDP.
hydrogencarbonate reacts with L-glutamine.
uracil reacts with Ribose 5-phosphate.
dUMP reacts with (6R)-5,10-methylenetetrahydrofolic acid, diphosphoric acid.
thioredoxin disulfide reacts with dCDP.

Genes (4): CDC21, CPA2, RNR3, TRR2
Small molecules (50): (6R)-5,10-methylenetetrahydrofolic acid; (S)-dihydroorotic acid; 2'-deoxycytidine; 2'-deoxyuridine; 2-Deoxy-D-ribose 1-phosphate; 5-methylcytosine; ADP; ATP; CDP; CMP; CTP; IDP; ITP; L-glutamic acid; L-glutamine; N-carbamoyl-L-aspartic acid; Ribose 5-phosphate; Thioredoxin; UDP; UTP; ammonia; carbamoyl phosphate; carbon dioxide; cytidine; dADP; dATP; dCDP; dCTP; dGDP; dGTP; dTDP; dTMP; dTTP; dUDP; dUMP; dUTP; dihydrofolic acid; diphosphoric acid; fumaric acid; hydrogencarbonate; orotic acid; orotidine 5'-phosphate; phosphoric acid; pseudouridine 5'-phosphate; succinic acid; thioredoxin disulfide; thymine; uracil; uridine; uridine 5'-monophosphate